Variant: MT-RNR1 mutation associated with aminoglycoside ototoxity
KEGG variant 4549v1, Homo sapiens
Type: 
Gene: RNR1  s-rRNA

[Variations]
single nucleotide variant 1555A-G; ClinVar: 9628

[References]
Prezant TR et al. Mitochondrial ribosomal RNA mutation associated with both antibiotic-induced and non-syndromic deafness. Nat Genet 4:289-94 (1993) PMID:7689389
